Reaction: trans-4-Hydroxy-L-proline + Acceptor <-> Reduced acceptor + L-1-Pyrroline-3-hydroxy-5-carboxylate (SABIO-RK)